A mathematical model

Compartments: Cell (size 1)

Species
- Myc: initial 0; NCIT:C18538
- E2F: initial 0; NCIT:C129647
- CycD: initial 0; NCIT:C104194
- CycE: initial 0; NCIT:C104197
- Rb: initial 55
- Phosphorylated Rb: symbol Phosphorylated_Rb; initial 0
- Rb-E2F complex: symbol Rb_E2F_complex; initial 0; GO:0035189
- serum: initial 2; NCIT:C13325

Reactions
1. For Myc: (nothing) => Myc
   modifier: serum
   rate = Cell * Rate_Law_for_For_M__1__1__1(KS, Myc, dM, kM, serum)
   NCIT:C75947, NCIT:C61408
2. For E2F: (nothing) => E2F
   modifiers: Myc, CycD, Rb-E2F complex, CycE, Rb
   rate = Cell * Rate_Law_for_For_E__1__1(CycD, CycE, E2F, KCD, KCE, KE, KM, Myc, Rb, Rb_E2F_complex, dE, kE, kP1, kP2, kRE, kb, kpfb)
   NCIT:C75947, NCIT:C61408
3. For CycD: (nothing) => CycD
   modifiers: Myc, serum
   rate = Cell * Rate_Law_for_For_CD_1(CycD, KM, KS, Myc, dCD, kCD, kCDS, serum)
   NCIT:C75947, NCIT:C61408
4. for CycE: (nothing) => CycE
   modifier: E2F
   rate = Cell * Rate_Law_for_for_CE_1(CycE, E2F, KE, dCE, kCE)
   NCIT:C75947, NCIT:C61408
5. For Rb: (nothing) => Rb
   modifiers: Phosphorylated Rb, E2F, CycD, CycE
   rate = Cell * Rate_Law_for_For_R_1(CycD, CycE, E2F, KCD, KCE, KRP, Phosphorylated_Rb, Rb, dR, kDP, kP1, kP2, kR, kRE)
   NCIT:C75947, NCIT:C61408
6. for Phosphorylated Rb: (nothing) => Phosphorylated Rb
   modifiers: CycD (raises the rate), Rb (raises the rate), CycE (raises the rate), Rb-E2F complex (lowers the rate)
   rate = Cell * Rate_Law_for_for_RP__1__1__1(CycD, CycE, KCD, KCE, Phosphorylated_Rb, Rb, Rb_E2F_complex, dRP, kP1, kP2)
   GO:0016310, NCIT:C75947, GO:0016311
7. for Rb-E2F complex: (nothing) => Rb-E2F complex
   modifiers: CycD, CycE
   rate = Cell * Rate_Law_for_for_RE__1__1__1(CycD, CycE, KCD, KCE, Rb_E2F_complex, dRE, kP1, kP2, kRE)
   NCIT:C75947

Functions
- Rate_Law_for_for_RE__1__1__1(CycD, CycE, KCD, KCE, Rb_E2F_complex, dRE, kP1, kP2, kRE) = kRE - kP1 * CycD * Rb_E2F_complex / (KCD + Rb_E2F_complex) + kP2 * CycE * Rb_E2F_complex / (KCE + Rb_E2F_complex) - dRE * Rb_E2F_complex
- Rate_Law_for_For_E__1__1(CycD, CycE, E2F, KCD, KCE, KE, KM, Myc, Rb, Rb_E2F_complex, dE, kE, kP1, kP2, kRE, kb, kpfb) = kE * (kpfb + Myc / (KM + Myc)) * E2F / (KE + E2F) + kb * Myc / (KM + Myc) + kP1 * CycD * Rb_E2F_complex / (KCD + Rb_E2F_complex) + kP2 * CycE * Rb_E2F_complex / (KCE + Rb_E2F_complex) - dE * E2F - kRE * Rb * E2F
- Rate_Law_for_for_CE_1(CycE, E2F, KE, dCE, kCE) = kCE * E2F / (KE + E2F) - dCE * CycE
- Rate_Law_for_For_CD_1(CycD, KM, KS, Myc, dCD, kCD, kCDS, serum) = kCD * Myc / (KM + Myc) + kCDS * serum / (KS + serum) - dCD * CycD
- Rate_Law_for_For_R_1(CycD, CycE, E2F, KCD, KCE, KRP, Phosphorylated_Rb, Rb, dR, kDP, kP1, kP2, kR, kRE) = kR + kDP * Phosphorylated_Rb / (KRP + Phosphorylated_Rb) - kRE * Rb * E2F - kP1 * CycD * Rb / (KCD + Rb) - kP2 * CycE * Rb / (KCE + Rb) - dR * Rb
- Rate_Law_for_for_RP__1__1__1(CycD, CycE, KCD, KCE, Phosphorylated_Rb, Rb, Rb_E2F_complex, dRP, kP1, kP2) = kP1 * CycD * Rb / (KCD + Rb) + kP2 * CycE * Rb / (KCE + Rb_E2F_complex) + kP1 * CycD * Rb_E2F_complex / (KCD + Rb_E2F_complex) + kP2 * CycE * Rb_E2F_complex / (KCE + Rb_E2F_complex) - dRP * Phosphorylated_Rb
- Rate_Law_for_For_M__1__1__1(KS, Myc, dM, kM, serum) = kM * Myc / (KS + serum) - dM * Myc

Parameters
kE = 0.4; kM = 1; kCD = 0.03; kCDS = 0.45; kR = 0.18; kRE = 180; kb = 0.003; KS = 0.5; kCE = 0.35; dM = 0.7; dE = 0.25; dCD = 1.5
dCE = 1.5; dR = 0.06; dRP = 0.06; dRE = 0.03; kP1 = 18; kP2 = 18; kDP = 3.6; KM = 0.15; KE = 0.15; KCD = 0.92; KCE = 0.92; KRP = 0.01
kpfb = 4

Events
- Serum Pulse: when time > 10, set serum = 0

This is Schwarz2018-Cdk Activity Threshold Determines Passage through the Restriction Point (BioModels BIOMD0000000918).

Publication: PMID 29351845
Annotated as: NCIT:C18689, NCIT:C12958

At the restriction point (R), mammalian cells irreversibly commit to divide. R has been viewed as a point in G1 that is passed when growth factor signaling initiates a positive feedback loop of Cdk activity. However, recent studies have cast doubt on this model by claiming R occurs prior to positive feedback activation in G1 or even before completion of the previous cell cycle. Here we reconcile these results and show that whereas many commonly used cell lines do not exhibit a G1 R, primary fibroblasts have a G1 R that is defined by a precise Cdk activity threshold and the activation of cell-cycle-dependent transcription. A simple threshold model, based solely on Cdk activity, predicted with more than 95% accuracy whether individual cells had passed R. That a single measurement accurately predicted cell fate shows that the state of complex regulatory networks can be assessed using a few critical protein activities.